MNXR158904: Transport of (S)-3-Hydroxyoctadecanoyl Coenzyme A from Mitochondria into the Cytosol

Reaction: (3S)-hydroxyoctadecanoyl-CoA [side 1] = (3S)-hydroxyoctadecanoyl-CoA [side 2]
Mass and charge balanced. Transport between compartments.
Compounds:
- (3S)-hydroxyoctadecanoyl-CoA (MNXM1103315; chebi:87561), C39H66N7O18P3S, charge -4, SMILES CCCCCCCCCCCCCCC[C@H](O)CC(=O)SCCNC(=O)CCNC(=O)[C@H](O)C(C)(C)COP(=O)([O-])OP(=O)([O-])OC[C@H]1O[C@@H](N2C=NC3=C2N=CN=C3N)[C@H](O)[C@@H]1OP(=O)([O-])[O-]

The same reaction in each source database:
- BiGG HOCDACBP (Transport of (S)-3-Hydroxyoctadecanoyl Coenzyme A from Mitochondria into the Cytosol): (S)-3-Hydroxyoctadecanoyl-CoA [cytosol] = (S)-3-Hydroxyoctadecanoyl-CoA [mitochondrion]
- VMH HOCDACBP: (S)-3-Hydroxyoctadecanoyl-CoA [mitochondrion] => (S)-3-Hydroxyoctadecanoyl-CoA [cytosol]
